Beta-D-glucan degradation in Thermotoga neapolitana

Class: Glycan metabolism

Member: 1,4-beta-D-glucan glucohydrolase, gene bglA, UniProt P0C946, EC 3.2.1.74, 3.2.1.21
  Hydrolysis of (1->4)-linkages in (1->4)-beta-D-glucans, to remove successive glucose units.
  Hydrolysis of terminal, non-reducing beta-D-glucosyl residues with release of beta-D-glucose.
  Function: Broad substrate specificity glycosidase. Releases glucose from soluble glucooligomers, with a preference for longer oligomers; acts more readily on cellotetraose than on cellobiose. Displays similar activities towards the disaccharides lactose and cellobiose. Is also able to hydrolyze various aryl-beta-glycosides in vitro.
  Evidence for the pathway: by similarity
